Emc8 (MGI:MGI:1343095)
Organism: Mus musculus
Type: Gene Ontology causal activity model

Other statements:
- Emc8 (located in mitochondrion (part of brain)) [high throughput direct assay: PMID 14651853]
- Emc8 (located in mitochondrion (part of heart)) [high throughput direct assay: PMID 14651853]
- Emc8 (located in mitochondrion (part of liver)) [high throughput direct assay: PMID 14651853]
- Emc8 (located in mitochondrion (part of metanephros)) [high throughput direct assay: PMID 14651853]